Caption: Protein accumulation comparisons with qRT-PCR for general phenylpropanoid, quercetin, and monolignol biosynthesis enzymes between IBS 3471 and ICPL 87. Solid arrows denote single biosynthetic steps while the dashed arrows represent multiple biosynthetic steps. Enzymes investigated are in red font and other enzymes in the pathway are black font. Phenylalanine ammonia-lyase (PAL), cinnamate 4-hydroxylase (C4H), 4-coumarate: CoA ligase (4CL), chalcone synthase (CHS), chalcone isomerase (CHI), flavonoid 3′-hydroxylase (F3′H), flavonol synthase (FLS), cinnamoyl-Coenzyme A reductase (CCR) and cinnamyl alcohol dehydrogenase (CAD). Red shading represent IBS 3471 and green shading is for ICPL 87. Bar graphs represent qRT-PCR expression level and pie chart represent proteomic expression level.
Paper: Comparative TMT Proteomic Analysis Unveils Unique Insights into Helicoverpa armigera (Hübner) Resistance in Cajanus scarabaeoides (L.) Thouars. Abigail Ngugi-Dawit, et al. Int J Mol Sci. 2021 Jun;22(11):5941. PMC8198728, F7
Pathway figure: Comparative TMT Proteomic Analysis Unveils Unique Insights into Helicoverpa armigera (Hübner) Resistance in Cajanus scarabaeoides (L.) Thouars
